Glycolysis in Bacillus cereus (strain ZK / E33L)

Class: Carbohydrate degradation

Sub-pathway: D-glyceraldehyde 3-phosphate and glycerone phosphate from D-glucose
Step 2 of 4: Glucose-6-phosphate isomerase, gene pgi (BCE33L4630), UniProt Q632G4, EC 5.3.1.9
  alpha-D-glucose 6-phosphate = beta-D-fructose 6-phosphate [RHEA:11816]
  Location: Cytoplasm
  Evidence for the pathway: by sequence model
Step 3 of 4: ATP-dependent 6-phosphofructokinase, gene pfkA (BCE33L4340), UniProt Q633J8, EC 2.7.1.11
  beta-D-fructose 6-phosphate + ATP = beta-D-fructose 1,6-bisphosphate + ADP + H(+) [RHEA:16109]
  Cofactors: Mg(2+)
  Regulation: Allosterically activated by ADP and other diphosphonucleosides, and allosterically inhibited by phosphoenolpyruvate.
  Location: Cytoplasm
  Function: Catalyzes the phosphorylation of D-fructose 6-phosphate to fructose 1,6-bisphosphate by ATP, the first committing step of glycolysis.
  Evidence for the pathway: by sequence model

Sub-pathway: D-glyceraldehyde 3-phosphate from glycerone phosphate
Step 1 of 1: Triosephosphate isomerase, gene tpiA (BCE33L4826), UniProt Q631M0, EC 5.3.1.1
  D-glyceraldehyde 3-phosphate = dihydroxyacetone phosphate [RHEA:18585]
  Location: Cytoplasm
  Evidence for the pathway: by sequence model

Sub-pathway: pyruvate from D-glyceraldehyde 3-phosphate
Step 2 of 5: Phosphoglycerate kinase, gene pgk (BCE33L4827), UniProt Q631L9, EC 2.7.2.3
  (2R)-3-phosphoglycerate + ATP = (2R)-3-phospho-glyceroyl phosphate + ADP [RHEA:14801]
  Location: Cytoplasm
  Evidence for the pathway: by sequence model
Step 3 of 5: 2,3-bisphosphoglycerate-dependent phosphoglycerate mutase, gene gpmA (BCE33L2234), UniProt Q63B92, EC 5.4.2.11
  (2R)-2-phosphoglycerate = (2R)-3-phosphoglycerate [RHEA:15901]
  Function: Catalyzes the interconversion of 2-phosphoglycerate and 3-phosphoglycerate.
  Evidence for the pathway: by sequence model
Step 3 of 5: 2,3-bisphosphoglycerate-independent phosphoglycerate mutase, gene gpmI (BCE33L4825), UniProt Q631M1, EC 5.4.2.12
  (2R)-2-phosphoglycerate = (2R)-3-phosphoglycerate [RHEA:15901]
  Cofactors: Mn(2+)
  Evidence for the pathway: by sequence model
Step 4 of 5: Enolase, gene eno (BCE33L4824), UniProt Q631M2, EC 4.2.1.11
  (2R)-2-phosphoglycerate = phosphoenolpyruvate + H2O [RHEA:10164]
  Cofactors: Mg(2+)
  Location: Cytoplasm. Secreted. Cell surface
  Function: Catalyzes the reversible conversion of 2-phosphoglycerate (2-PG) into phosphoenolpyruvate (PEP). It is essential for the degradation of carbohydrates via glycolysis.
  Evidence for the pathway: by sequence model
